Emedastine H1-Antihistamine Action (SMP0061040, PW061990)

Organism: Homo sapiens
Category: Metabolite Pathway / Drug Action

Summary:
Emedastine is a first-generation ethanolamine H1-antihistamine. H1-antihistamines interfere with the agonist action of histamine at the H1 receptor and are administered to attenuate inflammatory process in order to treat conditions such as allergic rhinitis, allergic conjunctivitis, and urticaria. Reducing the activity of the NF-κB immune response transcription factor through the phospholipase C and the phosphatidylinositol (PIP2) signalling pathways also decreases antigen presentation and the expression of pro-inflammatory cytokines, cell adhesion molecules, and chemotactic factors. Furthermore, lowering calcium ion concentration leads to increased mast cell stability which reduces further histamine release. First-generation antihistamines readily cross the blood-brain barrier and cause sedation and other adverse central nervous system (CNS) effects (e.g. nervousness and insomnia). Second-generation antihistamines are more selective for H1-receptors of the peripheral nervous system (PNS) and do not cross the blood-brain barrier. Consequently, these newer drugs elicit fewer adverse drug reactions.

Proteins:
Gβ (GNB1, P62873); Protein kinase C beta type (PRKCB, P05771); Inositol 1,4,5-trisphosphate receptor type 1 (ITPR1, Q14643); Guanine nucleotide-binding protein G(q) subunit alpha (GNAQ, P50148); 1-phosphatidylinositol 4,5-bisphosphate phosphodiesterase beta-1 (PLCB1, Q9NQ66); Gγ (GNG2, P59768); Nuclear factor NF-kappa-B p105 subunit (NFKB1, P19838); Histamine H1 receptor (HRH1, P35367)

Metabolites:
1,2-diacyl-sn-glycerol; Calcium; Emedastine; Guanosine diphosphate; Guanosine triphosphate; Histamine; Inositol 1,4,5-trisphosphate; Water; phosphatidylinositol 4,5-bisphosphate

Reactions and transport:
1. Transport: Calcium [Endoplasmic Reticulum] => Calcium [Cytoplasm]; transporter: Inositol 1,4,5-trisphosphate receptor type 1 (ITPR1)
2. Histamine H1 receptor (Homo sapiens)_Gαq (Homo sapiens)_Guanosine diphosphate_Gβγ (Homo sapiens) (HRH1, GNAQ, GNB1, GNG2) => Histamine_Histamine H1 receptor (Homo sapiens) (HRH1) + Guanosine triphosphate_Gαq (Homo sapiens) (GNAQ) + Gβγ (GNB1, GNG2); in Cell Membrane
3. Water + phosphatidylinositol 4,5-bisphosphate => 1,2-diacyl-sn-glycerol + Inositol 1,4,5-trisphosphate; catalyst: 1-phosphatidylinositol 4,5-bisphosphate phosphodiesterase beta-1 (PLCB1); in Cell Membrane

Regulation:
[Guanosine triphosphate:Gαq] activates (+) Phospholipase C, beta 1
Histamine activates (+) [Histamine H1 receptor:Gαq:Guanosine diphosphate:Gβγ]
1,2-Diacyl-sn-glycerol activates (+) protein kinase C beta
Inositol 1,4,5-trisphosphate activates (+) Inositol 1,4,5-trisphosphate receptor type 1 (ITPR1)
protein kinase C beta activates (+) Nuclear factor NF-kappa-B p105 subunit (NFKB1)
Calcium activates (+) protein kinase C beta
Emedastine inhibits (-) [Histamine:Histamine H1 receptor]

Linked pathways:
Mast Cells Release Histamine via Histamine

References:
PMID 22035879, PMID 7913608, PMID 2174351, PMID 11118617, PMID 10760467, PMID 9628581, PMID 27108799, PMID 3095147, PMID 16710414, PMID 10833460, PMID 17974005